Ranbp2: innate immunity interactions
Curated in InnateDB. Organism: Mus musculus.

Complex of 291 interactors (physical association; G3bp1 rna, Mug1 rna, Sepsecs rna, Kif24 rna, Rtn3 rna, Tmem210 rna, Bpifb5 rna, Bcas1 rna, Mamld1 rna, 4933411K16Rik rna, Mfge8 rna, Tead3 rna, Cope rna, P4htm rna, Dnttip1 rna, Rab11fip2 rna, Dnajc10 rna, Src rna, Fbxo28 rna, Fstl4 rna, Mrpl15 rna, Zc3h10 rna, Mob3b rna, Mt4 rna, Bdkrb1 rna, Hmox1 rna, 6030452D12Rik rna, Ubr3 rna, Ikbke rna, Ctnna1 rna, Dcaf7 rna, Kndc1 rna, Camk1g rna, Dcaf5 rna, Hira rna, Ranbp2 rna, Kpnb1 rna, Mink1 rna, BC025446 rna, 1700019G17Rik rna, Ddx17 rna, Taar9 rna, Pgf rna, Mapk8ip2 rna, Rps2 rna, Slc25a4 rna, Chid1 rna, Slc25a1 rna, Pycrl rna, Tmprss3 rna, Gm6460 rna, Draxin rna, Tnxb rna, Fus rna, Rangap1 rna, Stk17b rna, Gtpbp6 rna, Fgfr4 rna, Miox rna, 2310061C15Rik rna, Tnrc6c rna, Nlrc5 rna, Epn1 rna, Dlst rna, Neu1 rna, Asb13 rna, Rere rna, Luc7l2 rna, Srsf1 rna, Ccnc rna, Ebf4 rna, Chd4 rna, Mknk2 rna, Hadh rna, Scarf2 rna, 2310036O22Rik rna, Acsf2 rna, Cxcr4 rna, Ddi2 rna, Mtch2 rna, Zfp692 rna, Ifngr2 rna, March6 rna, Rundc3a rna, Snhg3 rna, Kpna2 rna, Sox15 rna, BC005537 rna, Hdac10 rna, Pcsk7 rna, Npm3 rna, Pfkl rna, Gabarap rna, Serpina10 rna, Ddx51 rna, Sdk2 rna, Csnk1g2 rna, Pi4ka rna, Rnf115 rna, Sumo3 rna, Gnpat rna, Masp2 rna, Tbrg4 rna, Vamp2 rna, Sdf2l1 rna, Alg9 rna, Cth rna, Parvg rna, Tssk5 rna, Sh3rf1 rna, Zranb2 rna, Sec24c rna, Recql5 rna, Psmd6 rna, Parl rna, Rsl24d1 rna, Rnf5 rna, Mdn1 rna, Rab4b rna, Rexo1 rna, Thumpd3 rna, Atp13a2 rna, Pou2af1 rna, Timm23 rna, Chd3 rna, Tmbim6 rna, Ifrd2 rna, Srsf5 rna, Gnas rna, Smg5 rna, Hnrnpab rna, Mal rna, Pex19 rna, Srpr rna, Rnf4 rna, Olfr1163 rna, Traf2 rna, Bap1 rna, Aspa rna, Shisa5 rna, Acaca rna, Ddx50 rna, Olfr684 rna, Rbx1 rna, Coq6 rna, Dtnb rna, Eif4g1 rna, Morc2a rna, Opn5 rna, Anapc2 rna, Lrrc33 rna, Rabggtb rna, Pdia6 rna, Tcf3 rna, Glt8d1 rna, Wdr61 rna, Inhbb rna, Adnp2 rna, Ilf3 rna, Ubp1 rna, Ranbp3 rna, R3hdm1 rna, Mcm7 rna, Xrn2 rna, Hiat1 rna, Mcm4 rna, Pa2g4 rna, P2rx4 rna, Dand5 rna, Slc29a1 rna, Elovl1 rna, Ccna2 rna, Rbm38 rna, Dtymk rna, Appbp2 rna, ORF61 rna, Mef2d rna, Mkrn1 rna, Tkt rna, Ddx49 rna, Dgkz rna, Amy1 rna, Nat10 rna, Ankzf1 rna, Cabin1 rna, Ptp4a2 rna, Lactb2 rna, Pml rna, Imp3 rna, Polr2d rna, Bst2 rna, Emd rna, 2010204K13Rik rna, D4Wsu53e rna, Lrrc71 rna, Rcl1 rna, Arhgap23 rna, Ahcy rna, Bhlhe40 rna, Cyb5r1 rna, Bag3 rna, Ivns1abp rna, Lphn1 rna, Ak2 rna, Spcs3 rna, Tug1 rna, Nedd8 rna, B4galt1 rna, Pitpnm2 rna, 2410001C21Rik rna, Actc1 rna, Rasal1 rna, Rnf123 rna, TDPOZ1 rna, 1300001I01Rik rna, Xrcc6bp1 rna, Rer1 rna, Cyb5b rna, Pcnp rna, Stmn1 rna, Nup62 rna, Gna11 rna, Ncapd2 rna, Dpp7 rna, Vipas39 rna, Arfgap1 rna, Cd72 rna, Mll2 rna, Klhdc2 rna, Mll3 rna, Rmnd1 rna, 2810008D09Rik rna, Wdr77 rna, Slc35c2 rna, Tlk2 rna, Pdcd6 rna, Irf3 rna, Rgl2 rna, Rrnad1 rna, Clk1 rna, BC005624 rna, Zcchc17 rna, Fermt3 rna, Dync1li1 rna, Ing4 rna, Ace rna, Mettl22 rna, Tef rna, Dnaja3 rna, Pafah1b3 rna, Pdcd11 rna, Atp2a1 rna, Sall1 rna, Ctsa rna, Atg4d rna, Rbm6 rna, Slc25a12 rna, Psmb7 rna, Dctn2 rna, Ino80 rna, Chtop rna, Fbxl3 rna, Bmi1 rna, Csnk1d rna, Arl1 rna, Clcn4-2 rna, Tuba3a rna, Oxct1 rna, Trim25 rna, Tbc1d23 rna, Pnp rna, Mbtd1 rna, Trim11 rna, Akt3 rna, Kif1c rna, Prpsap1 rna, Smap2 rna, Larp1 rna, Olfr456 rna, Supt4h1 rna, Spata2 rna, Uhrf1bp1l rna, Sae1 rna). rna immunoprecipitation, B cell, spleen, PMID 23553835